Setmelanotide acetate
KEGG drug D11928
Also called: Imcivree (TN)

## Properties
  Formula: C49H68N18O9S2. (C2H4O2)x

## Efficacy
  Antiobesity, Melanocortin 4 receptor agonist

## Diseases
  Gentic obesity
  Leptin receptor deficiency
  Proprotein convertase subtilisin/kexin type 1 deficiency

## Targets
  MC4R

## Pathways of the targets
  Neuroactive ligand-receptor interaction (hsa04080)

## Classification
  Anatomical Therapeutic Chemical (ATC) classification > A ALIMENTARY TRACT AND METABOLISM > A08 ANTIOBESITY PREPARATIONS, EXCL. DIET PRODUCTS > A08A ANTIOBESITY PREPARATIONS, EXCL. DIET PRODUCTS > A08AA Centrally acting antiobesity products > A08AA12 Setmelanotide
  USP drug classification > Genetic, Enzyme, or Protein Disorder: Replacement, Modifiers, Treatment > Setmelanotide
  Target-based classification of drugs > G Protein-coupled receptors > Rhodopsin family > Melanocortin > MC4R
  New drug approvals in the USA [br08319.html] > New molecular entities and new therapeutic biological products
  New drug approvals in the USA, Europe and Japan [br08328.html] > Approval dates by FDA, EMA and PMDA
  Pharmacogenomic biomarkers [br08341.html] > Germline mutations in genetic disorder treatments

## Comment
  Indicated for chronic weight management
  ATC code: A08AA12
  Chemical structure group: DG03132
  Product (DG03132): D11928<US>

## Cross-references
  PubChem: 497620341
